EC 5.2.1.5: linoleate isomerase (BRENDA) (part 1 of 2)
Reaction: 9-cis,12-cis-octadecadienoate = 9-cis,11-trans-octadecadienoate
Class: Isomerases > cis-trans-Isomerases > cis-trans Isomerases (only sub-subclass identified to date)
Synonyms: Isomerase, linoleate, Linoleic acid isomerase, Linoleate DELTA12-cis,DELTA11-trans isomerase, PAI, LA-I, linoleic acid DELTA12-cis,DELTA11-trans-isomerase, LA isomerase, LAI, C12 isomerase, IV39_GL000089, LAI12, FG02668.1
KEGG pathways: Linoleic acid metabolism

Protein in Butyrivibrio fibrisolvens: studied in [Garcia 1976, Kepler 1970, Kepler 1967, Liavonchanka 2008]; TH1 [Fukuda 2005]
Natural substrates and products in Butyrivibrio fibrisolvens: 9-cis,12-cis-Octadecadienoate -> ? (initial reaction of the biohydrogenation pathway) [Kepler 1970]
Substrates and products in Butyrivibrio fibrisolvens: 2,5-Octadecadienoic acid -> 3,5-Octadecadienoic acid [Garcia 1976]; 9-cis,12-cis-Octadecadienoate -> 9-cis,11-trans-Octadecadienoate (9,12-octadienoic acid) [Garcia 1976]; 9-cis,12-cis-Octadecadienoate -> 9-cis,11-trans-Octadecadienoate [Kepler 1970]; 9-cis,12-cis-Octadecadienoate -> 9-cis,11-trans-Octadecadienoate (r) [Kepler 1967]; cis-9,cis-12,cis-15-octadecatrienoic acid -> cis-9,trans-11,cis-15-octadecatrienoic acid [Kepler 1967]; linoleic acid -> (9Z,11E)-octadeca-9,11-dienoic acid [Liavonchanka 2008]
Inhibitors (-) in Butyrivibrio fibrisolvens: 10,13-Octadecadienoic acid (inhibits isomerization of 9,12-octadienoic acid) [Garcia 1976]; 11,14-Octadecadienoic acid (inhibits isomerization of 9,12-octadienoic acid) [Garcia 1976]; 12,15-Octadecadienoic acid (inhibits isomerization of 9,12-octadienoic acid) [Garcia 1976]; 4,7-Octadecadienoic acid (inhibits isomerization of 2,5-octadecadienoic acid and 9,12-octadecadienic acid) [Garcia 1976]; 5,8-Octadecadienoic acid (inhibits isomerization of 2,5-octadecadienoic acid and 9,12-octadecadienic acid) [Garcia 1976]; 7,10-Octadecadienoic acid (inhibits isomerization of 9,12-octadienoic acid) [Garcia 1976]; 8,11-Octadecadienoic acid (inhibits isomerization of 9,12-octadienoic acid) [Garcia 1976]; cis,cis,3,6-Octadecadienoic acid (inhibits isomerization of 2,5-octadecadienoic acid and 9,12-octadecadienic acid) [Garcia 1976]; trans-3,cis-5-Octadecadienoic acid (inhibits isomerization of 2,5-octadecadienoic acid) [Garcia 1976]; 1,10-phenanthroline (reversible, noncompetitive) [Kepler 1970]; cis-11,cis-14-Eicosadienic acid (inhibits isomerization of 9-cis,12-cis-octadecadienoate) [Kepler 1970]; cis-6,cis-9-Octadecadienic acid (inhibits isomerization of 9-cis,12-cis-octadecadienoate) [Kepler 1970]; cis-8,cis11-Heptadecadienic acid [Kepler 1970]; cis-9,trans-12-Octadecadienoic acid (inhibits isomerization of 9-cis,12-cis-octadecadienoate) [Kepler 1970]; cis-9-Octadecen-12-ynoic acid (inhibits isomerization of 9-cis,12-cis-octadecadienoate) [Kepler 1970]; EDTA (reversible) [Kepler 1970]; iodoacetamide [Kepler 1970]; Linoleamide (inhibits isomerization of 9-cis,12-cis-octadecadienoate) [Kepler 1970]; Linoleyl alcohol (inhibits isomerization of 9-cis,12-cis-octadecadienoate) [Kepler 1970]; linoleyl amine (inhibits isomerization of 9-cis,12-cis-octadecadienoate) [Kepler 1970]; Linoleyl hydrazide [Kepler 1970]; Linoleyl hydroxamate (inhibits isomerization of 9-cis,12-cis-octadecadienoate) [Kepler 1970]; Linoleyl methyl ether (inhibits isomerization of 9-cis,12-cis-octadecadienoate) [Kepler 1970]; Linoleyl methyl ketone (weak inhibition) [Kepler 1970]; Linoleyl oxime (inhibits isomerization of 9-cis,12-cis-octadecadienoate) [Kepler 1970]; methyl linoleate (weak inhibition) [Kepler 1970]; methyl oleate (inhibits isomerization of 9-cis,12-cis-octadecadienoate) [Kepler 1970]; NEM [Kepler 1970]; oleyl alcohol (inhibits isomerization of 9-cis,12-cis-octadecadienoate) [Kepler 1970]; oleyl amine (inhibits isomerization of 9-cis,12-cis-octadecadienoate) [Kepler 1970]
Inhibitors (-) in Butyrivibrio fibrisolvens: p-hydroxymercuribenzoate [Kepler 1970]; trans-11-Octadecen-9-ynoic acid (inhibits isomerization of 9-cis,12-cis-octadecadienoate) [Kepler 1970]; trans-9,cis-12-Octadecadienoic acid (inhibits isomerization of 9-cis,12-cis-octadecadienoate) [Kepler 1970]; trans-9,trans-12-Octadecadienoic acid (inhibits isomerization of 9-cis,12-cis-octadecadienoate) [Kepler 1970]
KM in Butyrivibrio fibrisolvens: 0.012 mM for 9-cis,12-cis-octadecadienoate [Kepler 1967]; 0.023 mM for cis-9,-cis-12,cis-15-octadecatrienoic acid [Kepler 1967]
Specific activity in Butyrivibrio fibrisolvens: higher enzyme activity and more tolerant to linoleic acid than other strains examined [Fukuda 2005]
Localisation in Butyrivibrio fibrisolvens: cell envelope [Kepler 1967]
Temperature optimum in Butyrivibrio fibrisolvens: 6.8 °C [Garcia 1976]
Names used in Butyrivibrio fibrisolvens: LA-I [Fukuda 2005]

Protein in Clostridium sporogenes: strain ATCC 25762 [Peng 2007]
Natural substrates and products in Clostridium sporogenes: 9-cis,11-trans-linoleic acid -> 9-trans,11-trans-linoleic acid (formation only under aerobic conditions) [Peng 2007]; 9-cis,12-cis-linoleic acid -> 9-cis,11-trans-linoleic acid (higher activity under aerobic than under anaerobic conditions) [Peng 2007]
Substrates and products in Clostridium sporogenes: 11-cis,14-cis-eicosadienoic acid -> ? [Peng 2007]; 6-cis,9-cis,12-cis,15-cis-octadecatetraenoic acid -> ? (i.e. stearidonic acid) [Peng 2007]; 6-cis,9-cis,12-cis-octadecatrienoic acid -> ? (i.e. alpha-linolenic acid) [Peng 2007]; 9-cis,12-cis,15-cis-octadecatrienoic acid -> ? (i.e. gamma-linolenic acid) [Peng 2007]; 9-cis,12-cis-linoleic acid -> 9-cis,11-trans-linoleic acid (higher activity under aerobic than under anaerobic conditions; product: conjugated linoleic acid isomer) [Peng 2007]; substrate specificity, overview, the enzyme is specific for substrates containing cis double bonds at the c9 and c12 positions of C18 polyunsaturated fatty acids, a free carboxyl group is absolutely necessary for isomerization [Peng 2007]
Cofactors in Clostridium sporogenes: no external cofactors are required for catalysis [Peng 2007]
Activators (+) in Clostridium sporogenes: no effects by DTT, ATP, ADP, NAD+, NADH, NADPH or CoA [Peng 2007]
Inhibitors (-) in Clostridium sporogenes: 9-cis,12-cis-linoleic acid methyl ester (i.e. methyl linoleate, 31% inhibition at 0.02 mM) [Peng 2007]; 9-cis,12-cis-octadecadien-1-ol (i.e. linoleyl alcohol, 19% inhibition at 0.02 mM) [Peng 2007]; gamma-linolenic acid (substrate inhibition at concentrations above 0.015 mM) [Peng 2007]; linoleic acid (substrate inhibition at concentrations above 0.02 mM, some linoleic acid derivatives also inhibited the isomerase) [Peng 2007]; linolelaidic acid (81% inhibition at 0.02 mM) [Peng 2007]; linolenic acid (substrate inhibition at concentrations above 0.04 mM) [Peng 2007]; no effects by DTT, ATP, ADP, NAD+, NADH, NADPH or CoA [Peng 2007]; oleic acid (75% inhibition at 0.02 mM) [Peng 2007]; palmitoleic acid (72% inhibition at 0.02 mM) [Peng 2007]; stearidonic acid (substrate inhibition at concentrations above 0.120 mM) [Peng 2007]
KM in Clostridium sporogenes: 0.0034 mM for 6-cis,9-cis,12-cis,15-cis-octadecatetraenoic acid (pH 7.5, 22°C) [Peng 2007]; 0.0077 mM for 9-cis,12-cis,15-cis-octadecatrienoic acid (pH 7.5, 22°C) [Peng 2007]; 0.0119 mM for 9-cis,12-cis-linoleic acid (pH 7.5, 22°C) [Peng 2007]; 0.0258 mM for 6-cis,9-cis,12-cis-octadecatrienoic acid (pH 7.5, 22°C) [Peng 2007]
Specific activity in Clostridium sporogenes: 0.4 µmol/min/mg (purified enzyme) [Peng 2007]
Localisation in Clostridium sporogenes: membrane (bound) [Peng 2007]
Subunits in Clostridium sporogenes: tetramer (4 * 45000, SDS-PAGE) [Peng 2007]
Molecular weight in Clostridium sporogenes: 45000 Da (4 * 45000, SDS-PAGE) [Peng 2007]; 190000 Da (native PAGE) [Peng 2007]
pH optimum in Clostridium sporogenes: 7.5 [Peng 2007]
pH range in Clostridium sporogenes: 5.7-9 [Peng 2007]
Temperature optimum in Clostridium sporogenes: 22 °C (assay at room temperature) [Peng 2007]
Stability in Clostridium sporogenes: the enzyme is very unstable, especially after being solubilized by detergents, increasing glycerol concentration to 30% and salt concentration to 0.5 M improves isomerase stability, resulting in a near full retention of activity in crude extracts for 1 week [Peng 2007]
Storage in Clostridium sporogenes: the enzyme is very unstable, especially after being solubilized by detergents, increasing glycerol concentration to 30% and salt concentration to 0.5 M improves isomerase stability, resulting in a near full retention of activity in crude extracts for 1 week [Peng 2007]
Purification in Clostridium sporogenes: native enzyme 364fold by anion exchange chromatography, chromatofocusing, and gel filtration, method optimization for purification of the very unstable enzyme, overview [Peng 2007]
Names used in Clostridium sporogenes: Linoleic acid isomerase [Peng 2007]

Protein in Lactiplantibacillus plantarum: studied in [Kishino 2011]; F0V4E8 [Gorissen 2011]; Q88ZZ7 [Yang 2014]; Q88ZZ7 (MCRA) [Yang 2017]
Substrates and products in Lactiplantibacillus plantarum: 9-cis,12-cis-linoleic acid -> 9-cis,11-trans-linoleic acid + 9-trans,11-trans-linoleic acid [Kishino 2011]; 9-cis,12-cis-linoleic acid -> 9-cis,11-trans-linoleic acid [Gorissen 2011]; 9-cis,11-trans-linoleic acid -> 9-trans,11-trans-linoleic acid [Yang 2017]
Metals and ions in Lactiplantibacillus plantarum: metal ions such as Co2+, Ni2+, Fe3+, Cd3+, and Mn2+ restore conjugated linoleic acid productivity after inhibition with o-phenanthroline up to 56% of the original activity [Kishino 2011]
Activators (+) in Lactiplantibacillus plantarum: 2,2'-dipyridyl (125% activity at 3 mM) [Kishino 2011]; 8-hydroxyquinoline (118% activity at 3 mM) [Kishino 2011]; alpha-alpha'-bipyridyl (125% activity at 3 mM) [Kishino 2011]; FAD (the addition of 5 mM NADH plus FAD to the reaction mixture with dialyzed high molecular fraction of the soluble fraction restores activity to 101%) [Kishino 2011]; K2MoO4 (422% activity at 5 mM, in the presence of o-phenanthroline) [Kishino 2011]; K2WO4 (149% activity at 5 mM, in the presence of o-phenanthroline) [Kishino 2011]; Na2MnO4 (427% activity at 5 mM, in the presence of o-phenanthroline) [Kishino 2011]; Na2WO4 (157% activity at 5 mM, in the presence of o-phenanthroline) [Kishino 2011]; Na3VO4 (264% activity at 5 mM, in the presence of o-phenanthroline) [Kishino 2011]; NADH (the addition of 5 mM NADH plus FAD to the reaction mixture with dialyzed high molecular fraction of the soluble fraction restores activity to 101%) [Kishino 2011]; NADPH (the addition of 5 mM NADPH to the reaction mixture with dialyzed high molecular fraction of the soluble fraction restores activity to 98%) [Kishino 2011]; NaVO3 (209% activity at 5 mM, in the presence of o-phenanthroline) [Kishino 2011]
Inhibitors (-) in Lactiplantibacillus plantarum: EDTA (93% residual activity at 3 mM) [Kishino 2011]; EGTA (93% residual activity at 3 mM) [Kishino 2011]; o-phenanthroline (10% residual activity at 3 mM) [Kishino 2011]
Function in Lactiplantibacillus plantarum: physiological function (conjugated linoleic acid production from linoleic acid is a multiple-step reaction catalysed by a triple-component system encoded by myosin cross-reactive antigen (MCRA, isomerase activity), short-chain dehydrogenase/oxidoreductase (DH) and acetoacetate decarboxylase (DC)) [Yang 2017]
Purification in Lactiplantibacillus plantarum: ultracentrifugation [Kishino 2011]
Application in Lactiplantibacillus plantarum: synthesis (strain Lactobacillus plantarum ZS2058 is able to convert over 50% of linoleic acid to cis-9,trans-11-linoleate and trans9,trans-linoleate. Some intermediates 10-hydroxy-cis-12-octadecenoic acid, 10-oxo-cis-12-octadecenoic acid and 10-oxo-trans-11-octadecenoic acid are found. Expression of the genes coding the multicomponent linoleate isomerase containing myosin-cross-reactive antigen, short-chain dehydrogenase/oxidoreductase and acetoacetate decarboxylase in Escherichia coli leads to the synthesis of cis9,trans-11-linoleate and three kinds of intermediates) [Yang 2014]
Names used in Lactiplantibacillus plantarum: LA-I [Kishino 2011]; Linoleic acid isomerase [Kishino 2011]; LAI [Gorissen 2011]; IV39_GL000089 [Yang 2014, Yang 2017]

Protein in Lactobacillus acidophilus: studied in [Irmak 2006, Macouzet 2010a]; Q307I4 [Liavonchanka 2008]; Q307I4 (enzyme shows oleate hydratase activity, reaction of EC 4.2.1.53, but does not display linoleate isomerase activity) [Fibinger 2016]
Reaction and mechanism in Lactobacillus acidophilus: 9-cis,12-cis-octadecadienoate = 9-cis,11-trans-octadecadienoate (mechanism of the biocatalysis of linoleic acid to conjugated linoleic acid, which are a group of geometrical and positional isomers of linoleic acid with conjugated double bonds) [Irmak 2006]
Natural substrates and products in Lactobacillus acidophilus: 9-cis,12-cis-linoleic acid -> 9-cis,11-trans-linoleic acid [Irmak 2006]; 9-cis,12-cis-linoleic acid -> 9-trans,11-trans-linoleic acid [Irmak 2006]
Substrates and products in Lactobacillus acidophilus: linoleic acid -> (9E,11E)-octadeca-9,11-dienoic acid [Liavonchanka 2008]; linoleic acid -> (9Z,11E)-octadeca-9,11-dienoic acid [Liavonchanka 2008]; 9-cis,12-cis-linoleic acid -> 9-cis,11-trans-linoleic acid [Macouzet 2010a]; linoleic acid -> conjugated linoleic acid [Macouzet 2010a]; enzyme shows oleate hydratase activity, reaction of EC 4.2.1.53, but does not display linoleate isomerase activity; products: (not stated) [Fibinger 2016]
KM in Lactobacillus acidophilus: kinetics for biocatalysis of linoleic acid to conjugated linoleic acid [Irmak 2006]
Subunits in Lactobacillus acidophilus: x * 67910, calculated from amino acid sequence [Macouzet 2010a]
Molecular weight in Lactobacillus acidophilus: 67910 Da (x * 67910, calculated from amino acid sequence) [Macouzet 2010a]
Temperature optimum in Lactobacillus acidophilus: 37 °C (assay at) [Irmak 2006]
pI in Lactobacillus acidophilus: 7.1 (calculated from amino acid sequence) [Macouzet 2010a]
Cloning in Lactobacillus acidophilus: Escherichia coli [Fibinger 2016]
Purification in Lactobacillus acidophilus: partially, optimization of the cell lysis and enzyme solubilization methods, overview [Irmak 2006]
Application in Lactobacillus acidophilus: biotechnology (the enzyme can be useful for biocatalysis of linoleic acid to conjugated linoleic acid) [Irmak 2006]; synthesis (the enzyme can be useful for biocatalysis of linoleic acid to conjugated linoleic acid) [Irmak 2006]
Names used in Lactobacillus acidophilus: LAI [Irmak 2006]

Protein in Lactobacillus delbrueckii subsp. bulgaricus: studied in [You 2011]
Substrates and products in Lactobacillus delbrueckii subsp. bulgaricus: 9-cis,12-cis-linoleic acid -> 9-cis,11-trans-linoleic acid [You 2011]
KM in Lactobacillus delbrueckii subsp. bulgaricus: 0.0619 mM for 9-cis,12-cis-linoleic acid (pH 6.5, 30°C) [You 2011]
Specific activity in Lactobacillus delbrueckii subsp. bulgaricus: 3.8 µmol/min/mg (crude extract, at pH 6.5, 30°C) [You 2011]; 353.5 µmol/min/mg (after 93.3fold purification, at pH 6.5, 30°C) [You 2011]
Subunits in Lactobacillus delbrueckii subsp. bulgaricus: x * 41000, SDS-PAGE [You 2011]
Molecular weight in Lactobacillus delbrueckii subsp. bulgaricus: 41000 Da (x * 41000, SDS-PAGE) [You 2011]
pH optimum in Lactobacillus delbrueckii subsp. bulgaricus: 6.5 (free enzyme) [You 2011]; 7 (immobilized enzyme) [You 2011]
Temperature optimum in Lactobacillus delbrueckii subsp. bulgaricus: 30 °C (free enzyme) [You 2011]; 35 °C (immobilized enzyme) [You 2011]
Temperature range in Lactobacillus delbrueckii subsp. bulgaricus: 20-40 °C [You 2011]
pH stability in Lactobacillus delbrueckii subsp. bulgaricus: 5.5-8 (the residual activity of the free and immobilized linoleic acid isomerase is 100% at pH 6.5 and 7.0, respectively. The immobilized linoleic acid isomerase remains more than 60% of its initial activity in the pH range of 5.5-8.0 and more than 80% of its initial activity in the pH range of 6.0-8.0, while the free linoleic acid isomerase remains more than 60% of its initial activity in the pH range of 5.5-7.0 and more than 80% of its initial activity in the pH range of 6.0-7.0) [You 2011]
Thermal stability in Lactobacillus delbrueckii subsp. bulgaricus: 30-60 °C (the immobilized enzyme is more stable than the free enzyme at 30-60°C, more than 85% of its initial activity is retained after incubation for 3 h. The residual activity of the free and immobilized LA isomerase is 100% at 20°C. The free and immobilized enzymes are highly stable below 30°C. However, the activity of the free enzyme rapidly decreases with the increased temperature, and the immobilized enzyme retains its activity above 30°C. The immobilized enzyme has 81% activity at 50°C, whereas the free enzyme loses 51% of its activity) [You 2011]
Stability in Lactobacillus delbrueckii subsp. bulgaricus: the immobilized enzyme has high operational stability and retains high enzymatic activity after seven cycles of reuse at 37°C. After incubation for 3 h, the immobilized linoleic acid isomerase retains 85% of its initial activity, and then its activity is slowly decreased to 45% within 24 h [You 2011]
Purification in Lactobacillus delbrueckii subsp. bulgaricus: ammonium sulfate precipitation, DEAE-Sepharose column chromatography and Sephadex G-100 gel filtration [You 2011]
Names used in Lactobacillus delbrueckii subsp. bulgaricus: C12 isomerase [You 2011]; LA isomerase [You 2011]; Linoleic acid isomerase [You 2011]

Protein in Limosilactobacillus reuteri: strains ATCC 23272 and ATCC 55739 [Irmak 2006]; studied in [Macouzet 2010b]
Reaction and mechanism in Limosilactobacillus reuteri: 9-cis,12-cis-octadecadienoate = 9-cis,11-trans-octadecadienoate (mechanism of the biocatalysis of linoleic acid to conjugated linoleic acid, which are a group of geometrical and positional isomers of linoleic acid with conjugated double bonds) [Irmak 2006]
Natural substrates and products in Limosilactobacillus reuteri: 9-cis,12-cis-linoleic acid -> 9-cis,11-trans-linoleic acid [Irmak 2006]; 9-cis,12-cis-linoleic acid -> 9-trans,11-trans-linoleic acid [Irmak 2006]
Substrates and products in Limosilactobacillus reuteri: 9-cis,12-cis-linoleic acid -> 9-cis,11-trans-linoleic acid (the enzyme shows high specificity for the production of the cis-9, trans-11 conjugated linoleic acid isomer) [Macouzet 2010b]
KM in Limosilactobacillus reuteri: kinetics for biocatalysis of linoleic acid to conjugated linoleic acid [Irmak 2006]
Localisation in Limosilactobacillus reuteri: membrane [Macouzet 2010b]
Temperature optimum in Limosilactobacillus reuteri: 37 °C (assay at) [Irmak 2006]
Purification in Limosilactobacillus reuteri: partially, optimization of the cell lysis and enzyme solubilization methods, overview [Irmak 2006]
Application in Limosilactobacillus reuteri: biotechnology (the enzyme can be useful for biocatalysis of linoleic acid to conjugated linoleic acid) [Irmak 2006]; synthesis (the enzyme can be useful for biocatalysis of linoleic acid to conjugated linoleic acid) [Irmak 2006]
Names used in Limosilactobacillus reuteri: LAI [Irmak 2006]

Protein in Pseudobutyrivibrio ruminis: strains B24 and JK205, a ruminal bacterium [Koppova 2006]
Natural substrates and products in Pseudobutyrivibrio ruminis: 9-cis,12-cis-linoleic acid -> 9-cis,11-trans-linoleic acid [Koppova 2006]
Substrates and products in Pseudobutyrivibrio ruminis: (9Z,12Z)-octadeca-9,12-dienoic acid -> (9Z,11E)-octadeca-9,11-dienoic acid (product: i.e. rumenic acid) [Koppova 2006]
Inhibitors (-) in Pseudobutyrivibrio ruminis: linoleic acid (inhibits bacterial growth of strain B24) [Koppova 2006]
Specific activity in Pseudobutyrivibrio ruminis: 0.00016 µmol/min/mg (strain JK205) [Koppova 2006]; 0.00076 µmol/min/mg (strain B24) [Koppova 2006]
Names used in Pseudobutyrivibrio ruminis: LA isomerase [Koppova 2006]; linoleic acid DELTA12-cis,DELTA11-trans-isomerase [Koppova 2006]; Linoleic acid isomerase [Koppova 2006]

Protein in Fusarium graminearum: i.e. Gibberella zeae [Zhang 2017b]
Function in Fusarium graminearum: physiological function (gene disruption results in decreased accumulation of cis-9,trans-11-linoleic acid, enhanced sensitivity to salicylic acid, and increased accumulation of linoleic acid and salicylic acid in wheat spikes during infection. Mycelial growth, accumulation of deoxynivalenol, and pathogenicity in wheat spikes are reduced) [Zhang 2017b]
Expression in Fusarium graminearum: down-regulated (expression is downregulated by salicylic acid) [Zhang 2017b]
Localisation in Fusarium graminearum: vacuole (protein is usually expressed in the vacuole of hyphae) [Zhang 2017b]
Source tissue in Fusarium graminearum: conidium (protein is usually expressed in the septa zone of conidia and the vacuole of hyphae) [Zhang 2017b]; hypha (expressed in the cell membrane of hyphae in response to exogenous linoleic acid) [Zhang 2017b]
Names used in Fusarium graminearum: FG02668.1 [Zhang 2017b]; LAI12 [Zhang 2017b]

Protein in Butyrivibrio hungatei: a ruminal bacterium [Koppova 2006]
Natural substrates and products in Butyrivibrio hungatei: 9-cis,12-cis-linoleic acid -> 9-cis,11-trans-linoleic acid [Koppova 2006]
Substrates and products in Butyrivibrio hungatei: (9Z,12Z)-octadeca-9,12-dienoic acid -> (9Z,11E)-octadeca-9,11-dienoic acid (product: i.e. rumenic acid) [Koppova 2006]
Specific activity in Butyrivibrio hungatei: 0.00047 µmol/min/mg (strain A38) [Koppova 2006]
Names used in Butyrivibrio hungatei: LA isomerase [Koppova 2006]; linoleic acid DELTA12-cis,DELTA11-trans-isomerase [Koppova 2006]; Linoleic acid isomerase [Koppova 2006]

Protein in Pseudobutyrivibrio xylanivorans: ruminal bacterium [Koppova 2006]
Natural substrates and products in Pseudobutyrivibrio xylanivorans: 9-cis,12-cis-linoleic acid -> 9-cis,11-trans-linoleic acid [Koppova 2006]
Substrates and products in Pseudobutyrivibrio xylanivorans: (9Z,12Z)-octadeca-9,12-dienoic acid -> (9Z,11E)-octadeca-9,11-dienoic acid (product: i.e. rumenic acid) [Koppova 2006]
Specific activity in Pseudobutyrivibrio xylanivorans: 0.00059 µmol/min/mg (strain JW11) [Koppova 2006]
Names used in Pseudobutyrivibrio xylanivorans: LA isomerase [Koppova 2006]; linoleic acid DELTA12-cis,DELTA11-trans-isomerase [Koppova 2006]; Linoleic acid isomerase [Koppova 2006]

Protein in Cutibacterium acnes: studied in [He 2015, Hao 2015, Zhang 2017a]
Cloning in Cutibacterium acnes: expression in Saccharomyces cerevisiae [He 2015]; expression in Mortierella alpina [Hao 2015]
Application in Cutibacterium acnes: synthesis (production of trans-10,cis-12-linoleic acid as a single isomer by expression of a fusion construct with enhanced green fluorescent protein on the surface of yeast cells. Upon optimization, a maximum yield of trans-10,cis-12-linoleic acid of 4 mg/ml is observed within 20 h using the strain as whole-cell biocatalyst) [He 2015]; synthesis (production of trans-10,cis-12-linoleic acid by codon-optimized expression in Mortierella alpina. In presence of 5 microM long-chain acyl-CoA synthetase inhibitor the trans-10,cis-12-linoleic acid content reaches up to 29 mg/l) [Hao 2015]; synthesis (method for converting plant oil into a specific conjugated linoleic acid using a synergistic biocatalytic system based on immobilized Propionibacterium acnes linoleate isomerase and Rhizopus oryzae lipase. Using linoleate isomerase immobilized on D301R anion-exchange resin, under optimal conditions up to 109 g/l trans-10,cis-12-linoleic acid are obtained after incubation of 200 g/l sunflower oil. The conversion ratio of linoleic acid to conjugated linoleic acid is 90.5%) [Zhang 2017a]
Names used in Cutibacterium acnes: PAI [He 2015]

Protein in Bacteria: LA-I activity in the whole ruminal fluid of cows is measured [Vasta 2009]
Natural substrates and products in Bacteria: 9-cis,12-cis-Octadecadienoate -> 9-cis,11-trans-Octadecadienoate [Vasta 2009]
Names used in Bacteria: LA-I [Vasta 2009]; Linoleic acid isomerase [Vasta 2009]

Protein in Butyrivibrio hungatei A38: a ruminal bacterium [Koppova 2006]
Natural substrates and products in Butyrivibrio hungatei A38: 9-cis,12-cis-linoleic acid -> 9-cis,11-trans-linoleic acid [Koppova 2006]
Substrates and products in Butyrivibrio hungatei A38: (9Z,12Z)-octadeca-9,12-dienoic acid -> (9Z,11E)-octadeca-9,11-dienoic acid (product: i.e. rumenic acid) [Koppova 2006]

Protein in Pseudobutyrivibrio xylanivorans JW11: ruminal bacterium [Koppova 2006]
Natural substrates and products in Pseudobutyrivibrio xylanivorans JW11: 9-cis,12-cis-linoleic acid -> 9-cis,11-trans-linoleic acid [Koppova 2006]
Substrates and products in Pseudobutyrivibrio xylanivorans JW11: (9Z,12Z)-octadeca-9,12-dienoic acid -> (9Z,11E)-octadeca-9,11-dienoic acid (product: i.e. rumenic acid) [Koppova 2006]

Protein in Lactobacillus acidophilus L1: studied in [Irmak 2006]
Natural substrates and products in Lactobacillus acidophilus L1: 9-cis,12-cis-linoleic acid -> 9-cis,11-trans-linoleic acid [Irmak 2006]; 9-cis,12-cis-linoleic acid -> 9-trans,11-trans-linoleic acid [Irmak 2006]

Protein in Lactobacillus acidophilus ATCC 55739: studied in [Macouzet 2010a]
Substrates and products in Lactobacillus acidophilus ATCC 55739: 9-cis,12-cis-linoleic acid -> 9-cis,11-trans-linoleic acid [Macouzet 2010a]; linoleic acid -> conjugated linoleic acid [Macouzet 2010a]

Protein in Latilactobacillus curvatus: F0V5Y1 [Gorissen 2011]
Substrates and products in Latilactobacillus curvatus: 9-cis,12-cis-linoleic acid -> 9-cis,11-trans-linoleic acid [Gorissen 2011]
Names used in Latilactobacillus curvatus: LAI [Gorissen 2011]

Protein in Latilactobacillus sakei: F0V4F4 [Gorissen 2011]
Substrates and products in Latilactobacillus sakei: 9-cis,12-cis-linoleic acid -> 9-cis,11-trans-linoleic acid [Gorissen 2011]
Names used in Latilactobacillus sakei: LAI [Gorissen 2011]

Protein in Lactiplantibacillus plantarum ZS20580: Q88ZZ7 [Yang 2014]; Q88ZZ7 (MCRA) [Yang 2017]
Substrates and products in Lactiplantibacillus plantarum ZS20580: 9-cis,11-trans-linoleic acid -> 9-trans,11-trans-linoleic acid [Yang 2017]

Protein in Lactobacillus delbrueckii subsp. bulgaricus 1.1480: studied in [You 2011]
Substrates and products in Lactobacillus delbrueckii subsp. bulgaricus 1.1480: 9-cis,12-cis-linoleic acid -> 9-cis,11-trans-linoleic acid [You 2011]

Protein in Lactiplantibacillus plantarum AKU1009a: studied in [Kishino 2011]
Substrates and products in Lactiplantibacillus plantarum AKU1009a: 9-cis,12-cis-linoleic acid -> 9-cis,11-trans-linoleic acid + 9-trans,11-trans-linoleic acid [Kishino 2011]

References:
[Garcia 1976] Garcia, P.T.; Christie, W.W.; Jenkin, H.M.; Anderson, L.; Holman, R.T. The isomerization of 2,5- and 9,12-octadecadienoic acids by an extract of Butyrivibrio fibrisolvens (1976), Biochim. Biophys. Acta, 424, 296-302.
[Kepler 1970] Kepler, C.R.; Tucker, W.P.; Tove, S.B. Biohydrogenation of unsaturated fatty acids. IV. Substrate specificity and inhibition of linoleateDELTA12-cis,DELTA11-trans-isomerase from Butyrivibrio fibrisolvens (1970), J. Biol. Chem., 245, 3612-3620.
[Kepler 1967] Kepler, C.R.; Tove, S.B. Biohydrogenation of unsaturated fatty acids. III, Purification and properties of a linoleateDELTA12-cis,DELTA11-trans-isomerase from Butyrivibrio fibrisolvens (1967), J. Biol. Chem., 242, 5686-5692.
[Fukuda 2005] Fukuda, S.; Furuya, H.; Suzuki, Y.; Asanuma, N.; Hino, T. A new strain of Butyrivibrio fibrisolvens that has high ability to isomerize linoleic acid to conjugated linoleic acid (2005), J. Gen. Appl. Microbiol., 51, 105-113.
[Peng 2007] Peng, S.S.; Deng, M.; Grund, A.D.; Rosson, R.A. Purification and characterization of a membrane-bound linoleic acid isomerase from Clostridium sporogenes (2007), Enzyme Microb. Technol., 40, 831-839.
[Koppova 2006] Koppova, I.; Lukas, F.; Kopecny, J. Effect of fatty acids on growth of conjugated-linoleic-acids-producing bacteria in rumen (2006), Folia Microbiol. (Praha), 51, 291-293.
[Irmak 2006] Irmak, S.; Dunford, N.T.; Gilliland, S.E.; Banskalieva, V.; Eisenmenger, M. Biocatalysis of linoleic acid to conjugated linoleic acid (2006), Lipids, 41, 771-776.
[Liavonchanka 2008] Liavonchanka, A.; Feussner, I. Biochemistry of PUFA double bond isomerases producing conjugated linoleic acid (2008), ChemBioChem, 9, 1867-1872.
[Vasta 2009] Vasta, V.; Makkar, H.; Mele, M.; Priolo, A. Ruminal biohydrogenation as affected by tannins in vitro (2009), Br. J. Nutr., 102, 82-92.
[Macouzet 2010a] Macouzet, M.; Robert, N.; Lee, B.H. Genetic and functional aspects of linoleate isomerase in Lactobacillus acidophilus (2010), Appl. Microbiol. Biotechnol., 87, 1737-1742.
[You 2011] You, Q.; Yin, X.; Gu, X.; Xu, H.; Sang, L. Purification, immobilization and characterization of linoleic acid isomerase on modified palygorskite (2011), Bioprocess Biosyst. Eng., 34, 757-765.
[Kishino 2011] Kishino, S.; Ogawa, J.; Yokozeki, K.; Shimizu, S. Linoleic acid isomerase in Lactobacillus plantarum AKU1009a proved to be a multi-component enzyme system requiring oxidoreduction cofactors (2011), Biosci. Biotechnol. Biochem., 75, 318-322.
[Macouzet 2010b] Macouzet, M.; Lee, B.H.; Robert, N. Genetic and structural comparison of linoleate isomerases from selected food-grade bacteria (2010), J. Appl. Microbiol., 109, 2128-2134.
[Gorissen 2011] Gorissen, L.; Weckx, S.; Vlaeminck, B.; Raes, K.; De Vuyst, L.; De Smet, S.; Leroy, F. Linoleate isomerase activity occurs in lactic acid bacteria strains and is affected by pH and temperature (2011), J. Appl. Microbiol., 111, 593-606.
[He 2015] He, X.; Shang, J.; Li, F.; Liu, H. Yeast cell surface display of linoleic acid isomerase from Propionibacterium acnes and its application for the production of trans-10, cis-12 conjugated linoleic acid (2015), Biotechnol. Appl. Biochem., 62, 1-8 .
[Hao 2015] Hao, D.; Chen, H.; Hao, G.; Yang, B.; Zhang, B.; Zhang, H.; Chen, W.; Chen, Y.Q. Production of conjugated linoleic acid by heterologous expression of linoleic acid isomerase in oleaginous fungus Mortierella alpina (2015), Biotechnol. Lett., 37, 1983-1992 .
[Fibinger 2016] Fibinger, M.; Freiherr von Sass, G.; Herrfurth, C.; Feussner, I.; Bornscheuer, U. A directed mutational approach demonstrates that a putative linoleate isomerase from Lactobacillus acidophilus does not hydrate or isomerize linoleic acid (2016), Eur. J. Lipid Sci. Technol., 118, 841-848 .
[Zhang 2017a] Zhang, Y.; Gu, H.; Shi, H.; Wang, F.; Li, X. Green synthesis of conjugated linoleic acids from plant oils using a novel synergistic catalytic system (2017), J. Agric. Food Chem., 65, 5322-5329 .
[Yang 2014] Yang, B.; Chen, H.; Gu, Z.; Tian, F.; Ross, R.P.; Stanton, C.; Chen, Y.Q.; Chen, W.; Zhang, H. Synthesis of conjugated linoleic acid by the linoleate isomerase complex in food-derived lactobacilli (2014), J. Appl. Microbiol., 117, 430-439 .
[Yang 2017] Yang, B.; Qi, H.; Gu, Z.; Zhang, H.; Chen, W.; Chen, H.; Chen, Y.Q. Characterization of the triple-component linoleic acid isomerase in Lactobacillus plantarum ZS2058 by genetic manipulation (2017), J. Appl. Microbiol., 123, 1263-1273 .
[Zhang 2017b] Zhang, Y.; Wei, Z.; Liu, C.; Chen, Q.; Xu, B.; Guo, Z.; Cao, Y.; Wang, Y.; Han, Y.; Chen, C.; Feng, X.; Qiao, Y.; Zong, L.; Zheng, T.; Deng, M.; Jiang, Q.; Li, W.; Zheng, Y.; Wei, Y.; Qi, P. Linoleic acid isomerase gene FgLAI12 affects sensitivity to salicylic acid, mycelial growth and virulence of Fusarium graminearum (2017), Sci. Rep., 7, 46129 .